COX20: pathway-derived functional interactions
Reactome functional interaction network. Organism: Homo sapiens.

COX20 is acted on by [catalysis] COA3, COA5, COQ10A, COQ10B, COX11, COX15, COX16, COX18, COX19, SCO1, SCO2.
COX20 is functionally linked, without direction, to [same complex, shared input] MT-CO2.
COX20 is functionally linked, without direction, to [same complex] TMEM177.
COX20 is functionally linked, without direction, to [shared input] COX17.